Receptor: Acvrl1+Bmpr2
Organism: Mus musculus

Ligands in cell-cell communication lists:
Bmp10 (Bone morphogenetic protein 10): listed by CellChatDB v2, LIANA mouse consensus; BMP10 signalling; secreted signaling; KEGG: mmu04350; PMID 26893264, 25620979
Gdf2 (Growth/differentiation factor 2): listed by CellChatDB v2, LIANA mouse consensus; BMP10 signalling; secreted signaling; KEGG: mmu04350; PMID 26893264